Prkcsh (MGI:MGI:107877)
GO-CAM causal activity model. Organism: Mus musculus.

Annotated activities:
- Prkcsh has RNA binding; input Grin1 [direct assay: PMID 16706842]
- Prkcsh acts causally upstream of or within negative regulation of neuron projection development [mutant phenotype: PMID 22337885]
- Prkcsh acts causally upstream of or within in utero embryonic development [mutant phenotype: PMID 21685914]
- Prkcsh acts causally upstream of or within liver development [genetic interaction: PMID 21685914]
- Prkcsh acts causally upstream of or within N-glycan processing [author statement supported by traceable reference: PMID 9148925]
- Prkcsh has protein binding; input Plppr4 [physical interaction: PMID 22337885]
- Prkcsh has protein binding; input Ptprc [physical interaction: PMID 9148925]
- Prkcsh has protein binding; input Trim67 [physical interaction: PMID 22337885]
Other statements:
- Prkcsh (located in endoplasmic reticulum) [author statement supported by traceable reference: PMID 9148925]
- Prkcsh (part of glucosidase II complex) [physical interaction: PMID 9148925]